Category: ssDNA/RNA binding
Organism: Homo sapiens
Source: Lambert2018, tf assessment

Members (144):
- APOBEC3A, APOBEC3B, APOBEC3G, APTX, CARHSP1, CELF3, CHP1, CNBP, CPSF4, CPSF4L, CSDC2, CSDE1, DDX3X, DHX36, DHX57, DNA2, DNAJC21, DNTT, DUS3L, ERCC4, EWSR1, FUBP1, FUBP3, FUS, HELZ, HLTF, HNRNPA1, HNRNPA3, HNRNPAB, HNRNPCL2, HNRNPD, HNRNPDL, HNRNPK, HNRNPL, HNRNPU, LARP1, LARP1B, LARP4, LARP4B, LARP6, LARP7, LRP5, LRP8, MAEL, MATR3, MBNL1, MBNL3, MDM2, MKRN1, MKRN2
- MKRN3, MORC3, MYEF2, NABP2, NONO, NUFIP1, NUP42, PABPN1, PARP10, PARP12, PCBP1, PCBP2, PCBP3, POT1, PPARGC1A, PPARGC1B, PPP1R10, PPRC1, PRIM2, PRR3, PSPC1, RBM10, RBM20, RBM22, RBM26, RBM27, RBM5, RBM6, RC3H1, RC3H2, RNASEH1, RNF113A, RNF113B, RNF138, RNF31, RPA2, RPA4, RPS27A, RYBP, SART1, SF3A2, SF3A3, SFPQ, SSB, SSBP2, SSBP3, SSBP4, SUB1, SUPT6H, TAB2
- TAB3, TARDBP, TCEA2, TDP1, TDP2, TIA1, TLR3, TOE1, TRIM3, TRIM32, TRIT1, TRMT1, TUT1, TUT4, TUT7, U2AF1, U2AF1L4, UNK, UNKL, ZC3H10, ZC3H11A, ZC3H12A, ZC3H13, ZC3H14, ZC3H15, ZC3H18, ZC3H3, ZC3H4, ZC3H6, ZC3H7A, ZC3H7B, ZC3HAV1, ZFAND5, ZFP36, ZFP36L1, ZFP36L2, ZFR, ZFR2, ZMAT3, ZMAT5, ZNF622, ZRANB2, ZRSR2, ZRSR2P1